Pathway: CTP biosynthesis via de novo pathway
Organism: Chlorobium chlorochromatii (strain CaD3)

Class: Pyrimidine metabolism

Sub-pathway: UDP from UMP (UMPK route)
Step 1 of 1: Uridylate kinase, gene pyrH (Cag_1646), UniProt Q3AQ27, EC 2.7.4.22
  UMP + ATP = UDP + ADP [RHEA:24400]
  Regulation: Allosterically activated by GTP. Inhibited by UTP.
  Location: Cytoplasm
  Evidence for the pathway: by sequence model

Sub-pathway: CTP from UDP
Step 2 of 2: CTP synthase, gene pyrG (Cag_0090), UniProt Q3ANY4, EC 6.3.4.2
  UTP + L-glutamine + ATP + H2O = CTP + L-glutamate + ADP + phosphate + 2 H(+) [RHEA:26426]
  L-glutamine + H2O = L-glutamate + NH4(+) [RHEA:15889]
  UTP + NH4(+) + ATP = CTP + ADP + phosphate + 2 H(+) [RHEA:16597]
  Regulation: Allosterically activated by GTP, when glutamine is the substrate; GTP has no effect on the reaction when ammonia is the substrate. The allosteric effector GTP functions by stabilizing the protein conformation that binds the tetrahedral intermediate(s) formed during glutamine hydrolysis. Inhibited by the product CTP, via allosteric rather than competitive inhibition.
  Function: Catalyzes the ATP-dependent amination of UTP to CTP with either L-glutamine or ammonia as the source of nitrogen. Regulates intracellular CTP levels through interactions with the four ribonucleotide triphosphates.
  Evidence for the pathway: by sequence model
